Cell Envelope Biosynthesis in Escherichia coli UM146
Subsystem of iUMN146_1321, a genome-scale metabolic model of Escherichia coli UM146. It holds 134 reactions and 52 genes.

1. 3-oxoacyl-[acyl-carrier-protein] reductase (n-C4:0), EC 1.1.1.100
   Acetoacetyl-ACP + H+ + Nicotinamide adenine dinucleotide phosphate - reduced <=> (3R)-3-Hydroxyacyl-[acyl-carrier protein] + Nicotinamide adenine dinucleotide phosphate  (cytosol)
   Genes: fabG [UM146_11860]

2. 3-hydroxyacyl-[acyl-carrier-protein] dehydratase (n-C4:0), EC 4.2.1.58
   (3R)-3-Hydroxyacyl-[acyl-carrier protein] => But-2-enoyl-[acyl-carrier protein] + H2O  (cytosol)
   Genes: UM146_12805 or fabZ [UM146_23705]

3. Enoyl-[acyl-carrier-protein] reductase (NADH) (n-C4:0), EC 2.3.1.-
   But-2-enoyl-[acyl-carrier protein] + H+ + Nicotinamide adenine dinucleotide - reduced => Butyryl-ACP (n-C4:0ACP) + Nicotinamide adenine dinucleotide  (cytosol)
   Genes: UM146_10320

4. 3-oxoacyl-[acyl-carrier-protein] synthase (n-C6:0), EC 2.3.1.86
   Butyryl-ACP (n-C4:0ACP) + H+ + Malonyl-[acyl-carrier protein] => 3-Oxohexanoyl-[acyl-carrier protein] + Acyl carrier protein + CO2  (cytosol)
   Genes: UM146_11850 or UM146_05195

5. 3-oxoacyl-[acyl-carrier-protein] reductase (n-C6:0), EC 2.3.1.86, 2.3.1.-, 2.3.1.85, 1.1.1.100
   3-Oxohexanoyl-[acyl-carrier protein] + H+ + Nicotinamide adenine dinucleotide phosphate - reduced <=> (R)-3-Hydroxyhexanoyl-[acyl-carrier protein] + Nicotinamide adenine dinucleotide phosphate  (cytosol)
   Genes: fabG [UM146_11860]

6. 3-hydroxyacyl-[acyl-carrier-protein] dehydratase (n-C6:0), EC 2.3.1.85, 4.2.1.58, 2.3.1.86, 4.2.1.59, 2.3.1.-
   (R)-3-Hydroxyhexanoyl-[acyl-carrier protein] => H2O + Trans-Hex-2-enoyl-[acyl-carrier protein]  (cytosol)
   Genes: UM146_12805 or fabZ [UM146_23705]

7. Enoyl-[acyl-carrier-protein] reductase (NADH) (n-C6:0), EC 2.3.1.-
   H+ + Nicotinamide adenine dinucleotide - reduced + Trans-Hex-2-enoyl-[acyl-carrier protein] => Hexanoyl-ACP (n-C6:0ACP) + Nicotinamide adenine dinucleotide  (cytosol)
   Genes: UM146_10320

8. 3-oxoacyl-[acyl-carrier-protein] synthase (n-C8:0), EC 2.3.1.86
   H+ + Hexanoyl-ACP (n-C6:0ACP) + Malonyl-[acyl-carrier protein] => 3-Oxooctanoyl-[acyl-carrier protein] + Acyl carrier protein + CO2  (cytosol)
   Genes: UM146_05195 or UM146_11850

9. 3-oxoacyl-[acyl-carrier-protein] reductase (n-C8:0), EC 2.3.1.86, 2.3.1.-, 2.3.1.85, 1.1.1.100
   3-Oxooctanoyl-[acyl-carrier protein] + H+ + Nicotinamide adenine dinucleotide phosphate - reduced <=> (R)-3-Hydroxyoctanoyl-[acyl-carrier protein] + Nicotinamide adenine dinucleotide phosphate  (cytosol)
   Genes: fabG [UM146_11860]

10. 3-hydroxyacyl-[acyl-carrier-protein] dehydratase (n-C8:0), EC 2.3.1.85, 4.2.1.58, 2.3.1.86, 4.2.1.61, 4.2.1.59, 2.3.1.-
   (R)-3-Hydroxyoctanoyl-[acyl-carrier protein] => H2O + Trans-Oct-2-enoyl-[acyl-carrier protein]  (cytosol)
   Genes: UM146_12805 or fabZ [UM146_23705]

11. Enoyl-[acyl-carrier-protein] reductase (NADH) (n-C8:0), EC 2.3.1.-
   H+ + Nicotinamide adenine dinucleotide - reduced + Trans-Oct-2-enoyl-[acyl-carrier protein] => Nicotinamide adenine dinucleotide + Octanoyl-ACP (n-C8:0ACP)  (cytosol)
   Genes: UM146_10320

12. 3-oxoacyl-[acyl-carrier-protein] synthase (n-C10:0), EC 2.3.1.86
   H+ + Malonyl-[acyl-carrier protein] + Octanoyl-ACP (n-C8:0ACP) => 3-Oxodecanoyl-[acyl-carrier protein] + Acyl carrier protein + CO2  (cytosol)
   Genes: UM146_05195 or UM146_11850

13. 3-oxoacyl-[acyl-carrier-protein] reductase (n-C10:0), EC 2.3.1.86, 2.3.1.-, 2.3.1.85, 1.1.1.100
   3-Oxodecanoyl-[acyl-carrier protein] + H+ + Nicotinamide adenine dinucleotide phosphate - reduced <=> (R)-3-Hydroxydecanoyl-[acyl-carrier protein] + Nicotinamide adenine dinucleotide phosphate  (cytosol)
   Genes: fabG [UM146_11860]

14. 3-hydroxyacyl-[acyl-carrier-protein] dehydratase (n-C10:0), EC 2.3.1.85, 4.2.1.58, 4.2.1.60, 2.3.1.86, 4.2.1.61, 4.2.1.59, 2.3.1.-
   (R)-3-Hydroxydecanoyl-[acyl-carrier protein] => H2O + Trans-Dec-2-enoyl-[acyl-carrier protein]  (cytosol)
   Genes: UM146_12805 or fabZ [UM146_23705]

15. Enoyl-[acyl-carrier-protein] reductase (NADPH) (n-C10:0), EC 2.3.1.86
   H+ + Nicotinamide adenine dinucleotide phosphate - reduced + Trans-Dec-2-enoyl-[acyl-carrier protein] => Decanoyl-ACP (n-C10:0ACP) + Nicotinamide adenine dinucleotide phosphate  (cytosol)
   Genes: UM146_10320

16. 3-oxoacyl-[acyl-carrier-protein] synthase (n-C12:0), EC 2.3.1.86
   Decanoyl-ACP (n-C10:0ACP) + H+ + Malonyl-[acyl-carrier protein] => 3-Oxododecanoyl-[acyl-carrier protein] + Acyl carrier protein + CO2  (cytosol)
   Genes: UM146_11850 or UM146_05195

17. 3-oxoacyl-[acyl-carrier-protein] reductase (n-C12:0), EC 2.3.1.86, 2.3.1.-, 2.3.1.85, 1.1.1.100
   3-Oxododecanoyl-[acyl-carrier protein] + H+ + Nicotinamide adenine dinucleotide phosphate - reduced <=> (R)-3-Hydroxydodecanoyl-[acyl-carrier protein] + Nicotinamide adenine dinucleotide phosphate  (cytosol)
   Genes: fabG [UM146_11860]

18. 3-hydroxyacyl-[acyl-carrier-protein] dehydratase (n-C12:0), EC 2.3.1.85, 4.2.1.58, 4.2.1.60, 2.3.1.86, 4.2.1.61, 4.2.1.59, 2.3.1.-
   (R)-3-Hydroxydodecanoyl-[acyl-carrier protein] => H2O + Trans-Dodec-2-enoyl-[acyl-carrier protein]  (cytosol)
   Genes: fabZ [UM146_23705] or UM146_12805

19. Enoyl-[acyl-carrier-protein] reductase (NADH) (n-C12:0), EC 2.3.1.-
   H+ + Nicotinamide adenine dinucleotide - reduced + Trans-Dodec-2-enoyl-[acyl-carrier protein] => Dodecanoyl-ACP (n-C12:0ACP) + Nicotinamide adenine dinucleotide  (cytosol)
   Genes: UM146_10320

20. 3-oxoacyl-[acyl-carrier-protein] synthase (n-C14:0), EC 2.3.1.86
   Dodecanoyl-ACP (n-C12:0ACP) + H+ + Malonyl-[acyl-carrier protein] => 3-Oxotetradecanoyl-[acyl-carrier protein] + Acyl carrier protein + CO2  (cytosol)
   Genes: UM146_05195 or UM146_11850

21. 3-oxoacyl-[acyl-carrier-protein] reductase (n-C14:0), EC 2.3.1.86, 2.3.1.-, 2.3.1.85, 1.1.1.100
   3-Oxotetradecanoyl-[acyl-carrier protein] + H+ + Nicotinamide adenine dinucleotide phosphate - reduced <=> (R)-3-Hydroxytetradecanoyl-[acyl-carrier protein] + Nicotinamide adenine dinucleotide phosphate  (cytosol)
   Genes: fabG [UM146_11860]

22. 3-hydroxyacyl-[acyl-carrier-protein] dehydratase (n-C14:0), EC 2.3.1.85, 2.3.1.86, 4.2.1.61, 4.2.1.59, 2.3.1.-
   (R)-3-Hydroxytetradecanoyl-[acyl-carrier protein] => H2O + Trans-Tetradec-2-enoyl-[acyl-carrier protein]  (cytosol)
   Genes: UM146_12805 or fabZ [UM146_23705]

23. Enoyl-[acyl-carrier-protein] reductase (NADH) (n-C14:0), EC 2.3.1.-
   H+ + Nicotinamide adenine dinucleotide - reduced + Trans-Tetradec-2-enoyl-[acyl-carrier protein] => Myristoyl-ACP (n-C14:0ACP) + Nicotinamide adenine dinucleotide  (cytosol)
   Genes: UM146_10320

24. 3-oxoacyl-[acyl-carrier-protein] synthase (n-C16:0), EC 2.3.1.86
   H+ + Malonyl-[acyl-carrier protein] + Myristoyl-ACP (n-C14:0ACP) => 3-Oxohexadecanoyl-[acyl-carrier protein] + Acyl carrier protein + CO2  (cytosol)
   Genes: UM146_05195 or UM146_11850

25. 3-oxoacyl-[acyl-carrier-protein] reductase (n-C16:0), EC 2.3.1.86, 2.3.1.-, 2.3.1.85, 1.1.1.100
   3-Oxohexadecanoyl-[acyl-carrier protein] + H+ + Nicotinamide adenine dinucleotide phosphate - reduced <=> R-3-hydroxypalmitoyl-[acyl-carrier protein] + Nicotinamide adenine dinucleotide phosphate  (cytosol)
   Genes: fabG [UM146_11860]

26. 3-hydroxyacyl-[acyl-carrier-protein] dehydratase (n-C16:0), EC 2.3.1.85, 2.3.1.86, 4.2.1.61, 4.2.1.59, 2.3.1.-
   R-3-hydroxypalmitoyl-[acyl-carrier protein] => H2O + Trans-Hexadec-2-enoyl-[acyl-carrier protein]  (cytosol)
   Genes: UM146_12805 or fabZ [UM146_23705]

27. Enoyl-[acyl-carrier-protein] reductase (NADH) (n-C16:0), EC 1.3.1.9
   H+ + Nicotinamide adenine dinucleotide - reduced + Trans-Hexadec-2-enoyl-[acyl-carrier protein] => Nicotinamide adenine dinucleotide + Palmitoyl-ACP (n-C16:0ACP)  (cytosol)
   Genes: UM146_10320

28. 3-oxoacyl-[acyl-carrier-protein] synthase (n-C18:0), EC 2.3.1.41
   H+ + Malonyl-[acyl-carrier protein] + Palmitoyl-ACP (n-C16:0ACP) => 3-Oxooctadecanoyl-[acyl-carrier protein] + Acyl carrier protein + CO2  (cytosol)
   Genes: UM146_11850 or UM146_05195

29. 3-oxoacyl-[acyl-carrier-protein] reductase (n-C18:0), EC 1.1.1.100
   3-Oxooctadecanoyl-[acyl-carrier protein] + H+ + Nicotinamide adenine dinucleotide phosphate - reduced <=> (R)-3-Hydroxyoctadecanoyl-[acyl-carrier protein] + Nicotinamide adenine dinucleotide phosphate  (cytosol)
   Genes: fabG [UM146_11860]

30. 3-hydroxyacyl-[acyl-carrier-protein] dehydratase (n-C18:0), EC 4.2.1.61, 4.2.1.-, 2.3.1.-
   (R)-3-Hydroxyoctadecanoyl-[acyl-carrier protein] => H2O + Trans-octadec-2-enoyl-[acyl-carrier protein]  (cytosol)
   Genes: UM146_12805 or fabZ [UM146_23705]

31. Enoyl-[acyl-carrier-protein] reductase (NADH) (n-C18:0), EC 1.3.1.9
   H+ + Nicotinamide adenine dinucleotide - reduced + Trans-octadec-2-enoyl-[acyl-carrier protein] => Nicotinamide adenine dinucleotide + Octadecanoyl-ACP (n-C18:0ACP)  (cytosol)
   Genes: UM146_10320

32. Enoyl-[acyl-carrier-protein] reductase (NADPH) (n-C18:0), EC 1.3.1.10
   H+ + Nicotinamide adenine dinucleotide phosphate - reduced + Trans-octadec-2-enoyl-[acyl-carrier protein] => Nicotinamide adenine dinucleotide phosphate + Octadecanoyl-ACP (n-C18:0ACP)  (cytosol)
   Genes: UM146_10320

33. Acyl-[acyl-carrier-protein] synthetase (n-C14:0), EC 6.2.1.20
   Acyl carrier protein + ATP + Tetradecanoate (n-C14:0) => AMP + Myristoyl-ACP (n-C14:0ACP) + Diphosphate  (cytosol)
   Genes: UM146_02245 and UM146_11855

34. Fatty-acyl-ACP hydrolase, EC 3.1.2.14
   H2O + Myristoyl-ACP (n-C14:0ACP) => Acyl carrier protein + H+ + Tetradecanoate (n-C14:0)  (cytosol)
   Genes: UM146_15340

35. Acyl-[acyl-carrier-protein] synthetase  (n-C14:1), EC 6.2.1.20
   Acyl carrier protein + ATP + Tetradecenoate (n-C14:1) => AMP + Diphosphate + Cis-tetradec-7-enoyl-[acyl-carrier protein] (n-C14:1)  (cytosol)
   Genes: UM146_02245 and UM146_11855

36. 3-oxoacyl-[acyl-carrier-protein] synthase (n-C16:1), EC 2.3.1.41
   H+ + Malonyl-[acyl-carrier protein] + Cis-tetradec-7-enoyl-[acyl-carrier protein] (n-C14:1) => 3-oxo-cis-palm-9-eoyl-[acyl-carrier protein] + Acyl carrier protein + CO2  (cytosol)
   Genes: UM146_05195

37. 3-oxoacyl-[acyl-carrier-protein] reductase (n-C16:1), EC 1.1.1.100
   3-oxo-cis-palm-9-eoyl-[acyl-carrier protein] + H+ + Nicotinamide adenine dinucleotide phosphate - reduced => (R)-3-hydroxy-cis-palm-9-eoyl-[acyl-carrier protein] + Nicotinamide adenine dinucleotide phosphate  (cytosol)
   Genes: fabG [UM146_11860]

38. 3-hydroxyacyl-[acyl-carrier-protein] dehydratase (n-C16:1), EC 4.2.1.61
   (R)-3-hydroxy-cis-palm-9-eoyl-[acyl-carrier protein] => H2O + Trans-3-cis-9-palmitoleoyl-[acyl-carrier protein]  (cytosol)
   Genes: fabZ [UM146_23705] or UM146_12805

39. Enoyl-[acyl-carrier-protein] reductase (NADH) (n-C16:1), EC 1.3.1.9
   H+ + Nicotinamide adenine dinucleotide - reduced + Trans-3-cis-9-palmitoleoyl-[acyl-carrier protein] => Cis-hexadec-9-enoyl-[acyl-carrier protein] (n-C16:1) + Nicotinamide adenine dinucleotide  (cytosol)
   Genes: UM146_10320

40. 3-oxoacyl-[acyl-carrier-protein] synthase (n-C18:1), EC 2.3.1.179
   H+ + Cis-hexadec-9-enoyl-[acyl-carrier protein] (n-C16:1) + Malonyl-[acyl-carrier protein] => 3-oxo-cis-vacc-11-enoyl-[acyl-carrier protein] + Acyl carrier protein + CO2  (cytosol)
   Genes: UM146_11850

41. 3-oxoacyl-[acyl-carrier-protein] reductase (n-C18:1), EC 1.1.1.100
   3-oxo-cis-vacc-11-enoyl-[acyl-carrier protein] + H+ + Nicotinamide adenine dinucleotide phosphate - reduced => (R)-3-hydroxy-cis-vacc-11-enoyl-[acyl-carrier protein] + Nicotinamide adenine dinucleotide phosphate  (cytosol)
   Genes: fabG [UM146_11860]

42. 3-hydroxyacyl-[acyl-carrier-protein] dehydratase (n-C18:1), EC 4.2.1.61
   (R)-3-hydroxy-cis-vacc-11-enoyl-[acyl-carrier protein] => H2O + Trans-3-cis-11-vacceoyl-[acyl-carrier protein]  (cytosol)
   Genes: UM146_12805 or fabZ [UM146_23705]

43. Enoyl-[acyl-carrier-protein] reductase (NADH) (n-C18:1), EC 1.3.1.9
   H+ + Nicotinamide adenine dinucleotide - reduced + Trans-3-cis-11-vacceoyl-[acyl-carrier protein] => Nicotinamide adenine dinucleotide + Cis-octadec-11-enoyl-[acyl-carrier protein] (n-C18:1)  (cytosol)
   Genes: UM146_10320

44. Enoyl-[acyl-carrier-protein] reductase (NADPH) (n-C18:1), EC 1.3.1.10
   H+ + Nicotinamide adenine dinucleotide phosphate - reduced + Trans-3-cis-11-vacceoyl-[acyl-carrier protein] => Nicotinamide adenine dinucleotide phosphate + Cis-octadec-11-enoyl-[acyl-carrier protein] (n-C18:1)  (cytosol)
   Genes: UM146_10320

45. Acyl-[acyl-carrier-protein] synthetase  (n-C16:0), EC 6.2.1.20
   Acyl carrier protein + ATP + Hexadecanoate (n-C16:0) => AMP + Palmitoyl-ACP (n-C16:0ACP) + Diphosphate  (cytosol)
   Genes: UM146_02245 and UM146_11855

46. Fatty-acyl-ACP hydrolase, EC 3.1.2.14
   H2O + Palmitoyl-ACP (n-C16:0ACP) => Acyl carrier protein + H+ + Hexadecanoate (n-C16:0)  (cytosol)
   Genes: UM146_15340

47. Acyl-[acyl-carrier-protein] synthetase  (n-C16:1)
   Acyl carrier protein + ATP + Hexadecenoate (n-C16:1) => AMP + Cis-hexadec-9-enoyl-[acyl-carrier protein] (n-C16:1) + Diphosphate  (cytosol)
   Genes: UM146_02245 and UM146_11855

48. Fatty-acyl-ACP hydrolase, EC 3.1.2.14
   H2O + Cis-hexadec-9-enoyl-[acyl-carrier protein] (n-C16:1) => Acyl carrier protein + H+ + Hexadecenoate (n-C16:1)  (cytosol)
   Genes: UM146_15340

49. Acyl-[acyl-carrier-protein] synthetase  (n-C18:1)
   Acyl carrier protein + ATP + Octadecenoate (n-C18:1) => AMP + Cis-octadec-11-enoyl-[acyl-carrier protein] (n-C18:1) + Diphosphate  (cytosol)
   Genes: UM146_02245 and UM146_11855

50. Acyl-[acyl-carrier-protein] synthetase  (n-C18:0), EC 6.2.1.20
   Acyl carrier protein + ATP + Octadecanoate (n-C18:0) => AMP + Octadecanoyl-ACP (n-C18:0ACP) + Diphosphate  (cytosol)
   Genes: UM146_02245 and UM146_11855

51. Acyl-[acyl-carrier-protein] synthetase  (n-C12:0), EC 6.2.1.
   Acyl carrier protein + ATP + Dodecanoate (n-C12:0) => AMP + Dodecanoyl-ACP (n-C12:0ACP) + Diphosphate  (cytosol)
   Genes: UM146_02245 and UM146_11855

52. Fatty-acyl-ACP hydrolase, EC 3.1.2.21
   Dodecanoyl-ACP (n-C12:0ACP) + H2O => Acyl carrier protein + Dodecanoate (n-C12:0) + H+  (cytosol)
   Genes: UM146_15340

53. Acyl-[acyl-carrier-protein] synthetase  (n-C10:0), EC 6.2.1.20
   Acyl carrier protein + ATP + Decanoate (n-C10:0) => AMP + Decanoyl-ACP (n-C10:0ACP) + Diphosphate  (cytosol)
   Genes: UM146_02245 and UM146_11855

54. Fatty-acyl-ACP hydrolase, EC 3.1.2.21
   Decanoyl-ACP (n-C10:0ACP) + H2O => Acyl carrier protein + Decanoate (n-C10:0) + H+  (cytosol)
   Genes: UM146_15340

55. Acyl-[acyl-carrier-protein] synthetase  (n-C8:0), EC 6.2.1.
   Acyl carrier protein + ATP + Octanoate (n-C8:0) => AMP + Octanoyl-ACP (n-C8:0ACP) + Diphosphate  (cytosol)
   Genes: UM146_02245 and UM146_11855

56. Fatty-acyl-ACP hydrolase, EC 3.1.2.21
   H2O + Octanoyl-ACP (n-C8:0ACP) => Acyl carrier protein + H+ + Octanoate (n-C8:0)  (cytosol)
   Genes: UM146_15340

57. Enoyl-[acyl-carrier-protein] reductase (NADPH) (n-C16:1), EC 1.3.1.10
   H+ + Nicotinamide adenine dinucleotide phosphate - reduced + Trans-3-cis-9-palmitoleoyl-[acyl-carrier protein] => Cis-hexadec-9-enoyl-[acyl-carrier protein] (n-C16:1) + Nicotinamide adenine dinucleotide phosphate  (cytosol)
   Genes: UM146_10320

58. Fatty-acyl-ACP hydrolase, EC 3.1.2.14
   H2O + Cis-tetradec-7-enoyl-[acyl-carrier protein] (n-C14:1) => Acyl carrier protein + H+ + Tetradecenoate (n-C14:1)  (cytosol)
   Genes: UM146_15340

59. Enoyl-[acyl-carrier-protein] reductase (NADPH) (n-C16:0), EC 1.3.1.10
   H+ + Nicotinamide adenine dinucleotide phosphate - reduced + Trans-Hexadec-2-enoyl-[acyl-carrier protein] => Nicotinamide adenine dinucleotide phosphate + Palmitoyl-ACP (n-C16:0ACP)  (cytosol)
   Genes: UM146_10320

60. Enoyl-[acyl-carrier-protein] reductase (NADPH) (n-C14:0), EC 2.3.1.86
   H+ + Nicotinamide adenine dinucleotide phosphate - reduced + Trans-Tetradec-2-enoyl-[acyl-carrier protein] => Myristoyl-ACP (n-C14:0ACP) + Nicotinamide adenine dinucleotide phosphate  (cytosol)
   Genes: UM146_10320

61. Enoyl-[acyl-carrier-protein] reductase (NADPH) (n-C12:0), EC 2.3.1.86
   H+ + Nicotinamide adenine dinucleotide phosphate - reduced + Trans-Dodec-2-enoyl-[acyl-carrier protein] => Dodecanoyl-ACP (n-C12:0ACP) + Nicotinamide adenine dinucleotide phosphate  (cytosol)
   Genes: UM146_10320

62. Enoyl-[acyl-carrier-protein] reductase (NADH) (n-C10:0), EC 2.3.1.-
   H+ + Nicotinamide adenine dinucleotide - reduced + Trans-Dec-2-enoyl-[acyl-carrier protein] => Decanoyl-ACP (n-C10:0ACP) + Nicotinamide adenine dinucleotide  (cytosol)
   Genes: UM146_10320

63. Trans-2-decenoyl-ACP isomerase
   Trans-Dec-2-enoyl-[acyl-carrier protein] <=> Cis-dec-3-enoyl-[acyl-carrier protein] (n-C10:1)  (cytosol)
   Genes: UM146_12805

64. 3-oxoacyl-[acyl-carrier-protein] synthase (n-C12:1), EC 2.3.1.41
   Cis-dec-3-enoyl-[acyl-carrier protein] (n-C10:1) + H+ + Malonyl-[acyl-carrier protein] => 3-oxo-cis-dodec-5-enoyl-[acyl-carrier protein] + Acyl carrier protein + CO2  (cytosol)
   Genes: UM146_05195

65. 3-oxoacyl-[acyl-carrier-protein] reductase (n-C12:1), EC 1.1.1.100
   3-oxo-cis-dodec-5-enoyl-[acyl-carrier protein] + H+ + Nicotinamide adenine dinucleotide phosphate - reduced => (R)-3-hydroxy-cis-dodec-5-enoyl-[acyl-carrier protein] + Nicotinamide adenine dinucleotide phosphate  (cytosol)
   Genes: fabG [UM146_11860]

66. 3-hydroxyacyl-[acyl-carrier-protein] dehydratase (n-C12:1), EC 4.2.1.61
   (R)-3-hydroxy-cis-dodec-5-enoyl-[acyl-carrier protein] => H2O + Trans-3-cis-5-dodecenoyl-[acyl-carrier protein]  (cytosol)
   Genes: fabZ [UM146_23705] or UM146_12805

67. Enoyl-[acyl-carrier-protein] reductase (NADH) (n-C12:1), EC 1.3.1.9
   H+ + Nicotinamide adenine dinucleotide - reduced + Trans-3-cis-5-dodecenoyl-[acyl-carrier protein] => Cis-dodec-5-enoyl-[acyl-carrier protein] (n-C12:1) + Nicotinamide adenine dinucleotide  (cytosol)
   Genes: UM146_10320

68. 3-oxoacyl-[acyl-carrier-protein] synthase (n-C14:1), EC 2.3.1.41
   Cis-dodec-5-enoyl-[acyl-carrier protein] (n-C12:1) + H+ + Malonyl-[acyl-carrier protein] => 3-oxo-cis-myristol-7-eoyl-[acyl-carrier protein] + Acyl carrier protein + CO2  (cytosol)
   Genes: UM146_05195

69. 3-oxoacyl-[acyl-carrier-protein] reductase (n-C14:1), EC 1.1.1.100
   3-oxo-cis-myristol-7-eoyl-[acyl-carrier protein] + H+ + Nicotinamide adenine dinucleotide phosphate - reduced => (R)-3-hydroxy-cis-myristol-7-eoyl-[acyl-carrier protein] + Nicotinamide adenine dinucleotide phosphate  (cytosol)
   Genes: fabG [UM146_11860]

70. 3-hydroxyacyl-[acyl-carrier-protein] dehydratase (n-C14:1), EC 4.2.1.61
   (R)-3-hydroxy-cis-myristol-7-eoyl-[acyl-carrier protein] => H2O + Trans-3-cis-7-myristoleoyl-[acyl-carrier protein]  (cytosol)
   Genes: UM146_12805 or fabZ [UM146_23705]

71. Enoyl-[acyl-carrier-protein] reductase (NADH) (n-C14:1), EC 1.3.1.9
   H+ + Nicotinamide adenine dinucleotide - reduced + Trans-3-cis-7-myristoleoyl-[acyl-carrier protein] => Nicotinamide adenine dinucleotide + Cis-tetradec-7-enoyl-[acyl-carrier protein] (n-C14:1)  (cytosol)
   Genes: UM146_10320

72. Enoyl-[acyl-carrier-protein] reductase (NADPH) (n-C14:1), EC 1.3.1.10
   H+ + Nicotinamide adenine dinucleotide phosphate - reduced + Trans-3-cis-7-myristoleoyl-[acyl-carrier protein] => Nicotinamide adenine dinucleotide phosphate + Cis-tetradec-7-enoyl-[acyl-carrier protein] (n-C14:1)  (cytosol)
   Genes: UM146_10320

73. Enoyl-[acyl-carrier-protein] reductase (NADPH) (n-C12:1), EC 1.3.1.10
   H+ + Nicotinamide adenine dinucleotide phosphate - reduced + Trans-3-cis-5-dodecenoyl-[acyl-carrier protein] => Cis-dodec-5-enoyl-[acyl-carrier protein] (n-C12:1) + Nicotinamide adenine dinucleotide phosphate  (cytosol)
   Genes: UM146_10320

74. Enoyl-[acyl-carrier-protein] reductase (NADPH) (n-C8:0), EC 2.3.1.86
   H+ + Nicotinamide adenine dinucleotide phosphate - reduced + Trans-Oct-2-enoyl-[acyl-carrier protein] => Nicotinamide adenine dinucleotide phosphate + Octanoyl-ACP (n-C8:0ACP)  (cytosol)
   Genes: UM146_10320

75. Enoyl-[acyl-carrier-protein] reductase (NADPH) (n-C6:0), EC 2.3.1.86
   H+ + Nicotinamide adenine dinucleotide phosphate - reduced + Trans-Hex-2-enoyl-[acyl-carrier protein] => Hexanoyl-ACP (n-C6:0ACP) + Nicotinamide adenine dinucleotide phosphate  (cytosol)
   Genes: UM146_10320

76. Enoyl-[acyl-carrier-protein] reductase (NADPH) (n-C4:0), EC 2.3.1.86
   But-2-enoyl-[acyl-carrier protein] + H+ + Nicotinamide adenine dinucleotide phosphate - reduced => Butyryl-ACP (n-C4:0ACP) + Nicotinamide adenine dinucleotide phosphate  (cytosol)
   Genes: UM146_10320

77. D-alanine-D-alanine ligase (reversible), EC 6.3.2.4
   2 D-Alanine + ATP <=> ADP + D-Alanyl-D-alanine + H+ + Phosphate  (cytosol)
   Genes: ddl [UM146_15470] or ddl [UM146_23245]

78. UDP-N-acetylmuramoyl-L-alanyl-D-glutamyl-meso-2,6-diaminopimeloyl-D-alanyl-D-alanine synthetase, EC 6.3.2.10
   D-Alanyl-D-alanine + ATP + UDP-N-acetylmuramoyl-L-alanyl-D-gamma-glutamyl-meso-2,6-diaminopimelate => ADP + H+ + Phosphate + UDP-N-acetylmuramoyl-L-alanyl-D-glutamyl-meso-2,6-diaminopimeloyl-D-alanyl-D-alanine  (cytosol)
   Genes: murF [UM146_23215]

79. Phospho-N-acetylmuramoyl-pentapeptide-transferase (meso-2,6-diaminopimelate), EC 2.7.8.13
   Undecaprenyl phosphate + UDP-N-acetylmuramoyl-L-alanyl-D-glutamyl-meso-2,6-diaminopimeloyl-D-alanyl-D-alanine => Undecaprenyl-diphospho-N-acetylmuramoyl-L-alanyl-D-glutamyl-meso-2,6-diaminopimeloyl-D-alanyl-D-alanine + UMP  (cytosol)
   Genes: mraY [UM146_23220]

80. UDP-N-acetylglucosamine-N-acetylmuramyl-(pentapeptide)pyrophosphoryl-undecaprenol N-acetylglucosamine transferase, EC 2.4.1.227
   UDP-N-acetyl-D-glucosamine + Undecaprenyl-diphospho-N-acetylmuramoyl-L-alanyl-D-glutamyl-meso-2,6-diaminopimeloyl-D-alanyl-D-alanine => H+ + Undecaprenyl-diphospho-N-acetylmuramoyl-(N-acetylglucosamine)-L-ala-D-glu-meso-2,6-diaminopimeloyl-D-ala-D-ala + UDP  (cytosol)
   Genes: murG [UM146_23235]

81. Fatty-acid-CoA ligase (decanoate transport via vectoral Co-A coupling)
   ATP [cytosol] + Coenzyme A [cytosol] + Decanoate (n-C10:0) [periplasm] + H+ [periplasm] => AMP [cytosol] + Decanoyl-CoA (n-C10:0CoA) [cytosol] + H+ [cytosol] + Diphosphate [cytosol]
   Genes: UM146_08145 or UM146_08645

82. Fatty-acid-CoA thioesterase (decanoate), EC 3.1.2.2
   Decanoyl-CoA (n-C10:0CoA) + H2O => Coenzyme A + Decanoate (n-C10:0) + H+  (cytosol)
   Genes: UM146_15095

83. Fatty-acid-CoA ligase (dodecanoate transport via vectoral Co-A coupling)
   ATP [cytosol] + Coenzyme A [cytosol] + Dodecanoate (n-C12:0) [periplasm] + H+ [periplasm] => AMP [cytosol] + Dodecanoyl-CoA (n-C12:0CoA) [cytosol] + H+ [cytosol] + Diphosphate [cytosol]
   Genes: UM146_08645 or UM146_08145

84. Fatty-acid-CoA thioesterase (dodecanoate), EC 3.1.2.2
   Dodecanoyl-CoA (n-C12:0CoA) + H2O => Coenzyme A + Dodecanoate (n-C12:0) + H+  (cytosol)
   Genes: UM146_15095

85. Fatty-acid-CoA ligase (tetradecanoate transport via vectoral Co-A coupling)
   ATP [cytosol] + Coenzyme A [cytosol] + H+ [periplasm] + Tetradecanoate (n-C14:0) [periplasm] => AMP [cytosol] + H+ [cytosol] + Diphosphate [cytosol] + Tetradecanoyl-CoA (n-C14:0CoA) [cytosol]
   Genes: UM146_08645 or UM146_08145

86. Fatty-acid-CoA thioesterase (tetradecanoate), EC 3.1.2.2
   H2O + Tetradecanoyl-CoA (n-C14:0CoA) => Coenzyme A + H+ + Tetradecanoate (n-C14:0)  (cytosol)
   Genes: UM146_15095

87. Fatty-acid-CoA ligase (tetradecenoate transport via vectoral Co-A coupling)
   ATP [cytosol] + Coenzyme A [cytosol] + H+ [periplasm] + Tetradecenoate (n-C14:1) [periplasm] => AMP [cytosol] + H+ [cytosol] + Diphosphate [cytosol] + Tetradecenoyl-CoA (n-C14:1CoA) [cytosol]
   Genes: UM146_08645 or UM146_08145

88. Fatty-acid-CoA thioesterase (tetradecenoate)
   H2O + Tetradecenoyl-CoA (n-C14:1CoA) => Coenzyme A + H+ + Tetradecenoate (n-C14:1)  (cytosol)
   Genes: UM146_15095

89. Fatty-acid-CoA ligase (hexadecanoate transport via vectoral Co-A coupling)
   ATP [cytosol] + Coenzyme A [cytosol] + H+ [periplasm] + Hexadecanoate (n-C16:0) [periplasm] => AMP [cytosol] + H+ [cytosol] + Palmitoyl-CoA (n-C16:0CoA) [cytosol] + Diphosphate [cytosol]
   Genes: UM146_08645 or UM146_08145

90. Fatty-acid-CoA thioesterase (hexadecanoate), EC 3.1.2.22, 3.1.2.2
   H2O + Palmitoyl-CoA (n-C16:0CoA) => Coenzyme A + H+ + Hexadecanoate (n-C16:0)  (cytosol)
   Genes: UM146_15095

91. Ethanolamine ammonia-lyase, EC 4.3.1.7
   Ethanolamine => Acetaldehyde + Ammonium  (cytosol)
   Genes: UM146_04430 and UM146_04425

92. Fatty-acid-CoA ligase (hexadecenoate transport via vectoral Co-A coupling)
   ATP [cytosol] + Coenzyme A [cytosol] + H+ [periplasm] + Hexadecenoate (n-C16:1) [periplasm] => AMP [cytosol] + H+ [cytosol] + Hexadecenoyl-CoA (n-C16:1CoA) [cytosol] + Diphosphate [cytosol]
   Genes: UM146_08145 or UM146_08645

93. Fatty-acid-CoA thioesterase (hexadecenoate)
   H2O + Hexadecenoyl-CoA (n-C16:1CoA) => Coenzyme A + H+ + Hexadecenoate (n-C16:1)  (cytosol)
   Genes: UM146_15095

94. Fatty-acid-CoA ligase (octadecanoate transport via vectoral Co-A coupling)
   ATP [cytosol] + Coenzyme A [cytosol] + H+ [periplasm] + Octadecanoate (n-C18:0) [periplasm] => AMP [cytosol] + H+ [cytosol] + Diphosphate [cytosol] + Stearoyl-CoA (n-C18:0CoA) [cytosol]
   Genes: UM146_08645 or UM146_08145

95. Fatty-acid-CoA thioesterase (octadecanoate), EC 3.1.2.2
   H2O + Stearoyl-CoA (n-C18:0CoA) => Coenzyme A + H+ + Octadecanoate (n-C18:0)  (cytosol)
   Genes: UM146_15095

96. Fatty-acid-CoA ligase (octadecenoate transport via vectoral Co-A coupling)
   ATP [cytosol] + Coenzyme A [cytosol] + H+ [periplasm] + Octadecenoate (n-C18:1) [periplasm] => AMP [cytosol] + H+ [cytosol] + Octadecenoyl-CoA (n-C18:1CoA) [cytosol] + Diphosphate [cytosol]
   Genes: UM146_08145 or UM146_08645

97. Fatty-acid-CoA thioesterase (octadecenoate)
   H2O + Octadecenoyl-CoA (n-C18:1CoA) => Coenzyme A + H+ + Octadecenoate (n-C18:1)  (cytosol)
   Genes: UM146_15095

98. Fatty-acid-CoA ligase (hexanoate transport via vectoral Co-A coupling)
   ATP [cytosol] + Coenzyme A [cytosol] + H+ [periplasm] + Hexanoate (n-C6:0) [periplasm] => AMP [cytosol] + H+ [cytosol] + Hexanoyl-CoA (n-C6:0CoA) [cytosol] + Diphosphate [cytosol]
   Genes: UM146_08145 or UM146_08645

99. Fatty-acid-CoA thioesterase (hexanoate)
   H2O + Hexanoyl-CoA (n-C6:0CoA) => Coenzyme A + H+ + Hexanoate (n-C6:0)  (cytosol)
   Genes: UM146_15095

100. Fatty-acid-CoA ligase (octanoate transport via vectoral Co-A coupling)
   ATP [cytosol] + Coenzyme A [cytosol] + H+ [periplasm] + Octanoate (n-C8:0) [periplasm] => AMP [cytosol] + H+ [cytosol] + Octanoyl-CoA (n-C8:0CoA) [cytosol] + Diphosphate [cytosol]
   Genes: UM146_08145 or UM146_08645

101. Fatty-acid-CoA thioesterase (octanoate)
   H2O + Octanoyl-CoA (n-C8:0CoA) => Coenzyme A + H+ + Octanoate (n-C8:0)  (cytosol)
   Genes: UM146_15095

102. Glucosamine-1-phosphate N-acetyltransferase, EC 2.3.1.4, 2.3.1.157
   Acetyl-CoA + D-Glucosamine 1-phosphate => N-Acetyl-D-glucosamine 1-phosphate + Coenzyme A + H+  (cytosol)
   Genes: glmU [UM146_18840]

103. UDP-N-acetylglucosamine diphosphorylase, EC 2.7.7.23
   N-Acetyl-D-glucosamine 1-phosphate + H+ + UTP => Diphosphate + UDP-N-acetyl-D-glucosamine  (cytosol)
   Genes: glmU [UM146_18840]

104. UDP-N-acetylglucosamine:undecaprenylphosphate N-acetylglucosamine -1-phosphate transferase
   UDP-N-acetyl-D-glucosamine + Undecaprenyl phosphate => UMP + Undecaprenyl diphospho N-acetyl-glucosamine  (cytosol)
   Genes: UM146_19060

105. UDP-N-acetyl-D-mannosaminuronic acid transferase, EC 2.4.1.180
   UDP-N-acetyl-D-mannosaminouronate + Undecaprenyl diphospho N-acetyl-glucosamine => H+ + UDP + Undecaprenyl-diphospho-N-acetylglucosamine-N-acetylmannosaminuronate  (cytosol)
   Genes: UM146_19115

106. DTDP-N-4-acetamido-4,6-dideoxy-D-galactose transferase, EC 2.4.1.325
   DTDP-4-acetamido-4,6-dideoxy-D-galactose + Undecaprenyl-diphospho-N-acetylglucosamine-N-acetylmannosaminuronate => DTDP + H+ + Undecaprenyl-diphospho N-acetylglucosamine-N-acetylmannosaminuronate-N-acetamido-4,6-dideoxy-D-galactose  (cytosol)
   Genes: UM146_19105

107. UDP-N-acetylglucosamine 2-epimerase, EC 5.1.3.14
   UDP-N-acetyl-D-glucosamine <=> UDP-N-acetyl-D-mannosamine  (cytosol)
   Genes: UM146_19070

108. UDP-N-acetyl-D-mannosamine oxidoreductase, EC 1.1.1.336
   H2O + 2 Nicotinamide adenine dinucleotide + UDP-N-acetyl-D-mannosamine => 3 H+ + 2 Nicotinamide adenine dinucleotide - reduced + UDP-N-acetyl-D-mannosaminouronate  (cytosol)
   Genes: wecC [UM146_19075]

109. UDP-N-acetylglucosamine 1-carboxyvinyltransferase, EC 2.5.1.7
   Phosphoenolpyruvate + UDP-N-acetyl-D-glucosamine => Phosphate + UDP-N-acetyl-3-O-(1-carboxyvinyl)-D-glucosamine  (cytosol)
   Genes: UM146_00435

110. UDP-N-acetylenolpyruvoylglucosamine reductase, EC 1.3.1.98
   H+ + Nicotinamide adenine dinucleotide phosphate - reduced + UDP-N-acetyl-3-O-(1-carboxyvinyl)-D-glucosamine => Nicotinamide adenine dinucleotide phosphate + UDP-N-acetylmuramate  (cytosol)
   Genes: murB [UM146_16625]

111. UDP-N-acetylmuramoyl-L-alanine synthetase, EC 6.3.2.8
   L-Alanine + ATP + UDP-N-acetylmuramate => ADP + H+ + Phosphate + UDP-N-acetylmuramoyl-L-alanine  (cytosol)
   Genes: murC [UM146_23240]

112. UDP-N-acetylmuramoyl-L-alanyl-D-glutamate synthetase, EC 6.3.2.9
   ATP + D-Glutamate + UDP-N-acetylmuramoyl-L-alanine => ADP + H+ + Phosphate + UDP-N-acetylmuramoyl-L-alanyl-D-glutamate  (cytosol)
   Genes: murD [UM146_23225]

113. UDP-N-acetylmuramoyl-L-alanyl-D-glutamyl-meso-2,6-diaminopimelate synthetase, EC 6.3.2.13
   Meso-2,6-Diaminoheptanedioate + ATP + UDP-N-acetylmuramoyl-L-alanyl-D-glutamate => ADP + H+ + Phosphate + UDP-N-acetylmuramoyl-L-alanyl-D-gamma-glutamyl-meso-2,6-diaminopimelate  (cytosol)
   Genes: murE [UM146_23210]

114. Glucose-1-phosphate thymidylyltransferase, EC 2.7.7.24
   DTTP + D-Glucose 1-phosphate + H+ => DTDPglucose + Diphosphate  (cytosol)
   Genes: UM146_06600 or UM146_19085

115. DTDPglucose 4,6-dehydratase, EC 4.2.1.46
   DTDPglucose => DTDP-4-dehydro-6-deoxy-D-glucose + H2O  (cytosol)
   Genes: UM146_19080 or UM146_06590

116. DTDP-4-amino-4,6-dideoxy-D-glucose transaminase, EC 2.6.1.59
   DTDP-4-dehydro-6-deoxy-D-glucose + L-Glutamate => 2-Oxoglutarate + DTDP-4-amino-4,6-dideoxy-D-galactose  (cytosol)
   Genes: UM146_19095

117. DTDP-4-amino-4,6-dideoxy-D-glucose acetyltransferase, EC 2.3.1.210
   Acetyl-CoA + DTDP-4-amino-4,6-dideoxy-D-galactose => Coenzyme A + DTDP-4-acetamido-4,6-dideoxy-D-galactose + H+  (cytosol)
   Genes: UM146_19090

118. DTDP-4-dehydrorhamnose 3,5-epimerase, EC 5.1.3.13
   DTDP-4-dehydro-6-deoxy-D-glucose => DTDP-4-dehydro-6-deoxy-L-mannose  (cytosol)
   Genes: UM146_06605

119. DTDP-4-dehydrorhamnose reductase, EC 1.1.1.133
   DTDP-4-dehydro-6-deoxy-L-mannose + H+ + Nicotinamide adenine dinucleotide phosphate - reduced => DTDP-L-rhamnose + Nicotinamide adenine dinucleotide phosphate  (cytosol)
   Genes: UM146_06595

120. Glutamine-fructose-6-phosphate transaminase, EC 2.6.1.16
   D-Fructose 6-phosphate + L-Glutamine => D-Glucosamine 6-phosphate + L-Glutamate  (cytosol)
   Genes: UM146_18835

121. Phosphoglucosamine mutase, EC 5.4.2.10
   D-Glucosamine 1-phosphate <=> D-Glucosamine 6-phosphate  (cytosol)
   Genes: glmM [UM146_00500]

122. Glutamate racemase, EC 5.1.1.3
   D-Glutamate <=> L-Glutamate  (cytosol)
   Genes: UM146_20110

123. UTP-glucose-1-phosphate uridylyltransferase (irreversible), EC 2.7.7.9, 2.7.7.64
   D-Glucose 1-phosphate + H+ + UTP => Diphosphate + UDPglucose  (cytosol)
   Genes: UM146_10890

124. UDPglucose 6-dehydrogenase, EC 1.1.1.22
   H2O + 2 Nicotinamide adenine dinucleotide + UDPglucose => 3 H+ + 2 Nicotinamide adenine dinucleotide - reduced + UDP-D-glucuronate  (cytosol)
   Genes: UM146_06655

125. Myo-inositol 1-phosphatase, EC 3.1.3.25
   H2O + 1D-myo-Inositol 1-phosphate => Myo-Inositol + Phosphate  (cytosol)
   Genes: UM146_04035

126. Undecaprenyl-diphosphatase
   H2O + Undecaprenyl diphosphate => H+ + Phosphate + Undecaprenyl phosphate  (cytosol)
   Genes: UM146_13445 or UM146_10380 or UM146_01015

127. Undecaprenyl phosphate 4-amino-4-deoxy L-arabinose synthase
   Undecaprenyl phosphate + Uridine 5''-diphospho-{beta}-4-deoxy-4-amino-L-arabinose => Undecaprenyl phosphate-4-amino-4-deoxy-L-arabinose + UDP  (cytosol)
   Genes: UM146_05530

128. Undecaprenyl-diphosphatase (periplasm)
   H2O + Undecaprenyl diphosphate => H+ + Phosphate + Undecaprenyl phosphate  (periplasm)
   Genes: UM146_10380 or UM146_01015 or UM146_13445

129. GDP-D-mannose dehydratase, EC 4.2.1.47
   GDP-D-mannose => GDP-4-dehydro-6-deoxy-D-mannose + H2O  (cytosol)
   Genes: UM146_06525

130. GDP-4-dehydro-6-deoxy-D-mannose epimerase, EC 5
   GDP-4-dehydro-6-deoxy-D-mannose => GDP-4-oxo-L-fucose  (cytosol)
   Genes: UM146_06530

131. GDP-4-oxo-L-fucose reductase, EC 1.1.1.271
   GDP-4-oxo-L-fucose + H+ + Nicotinamide adenine dinucleotide phosphate - reduced => GDP-L-fucose + Nicotinamide adenine dinucleotide phosphate  (cytosol)
   Genes: UM146_06530

132. GDP-mannose mannosyl hydrolase
   GDP-D-mannose + H2O => GDP + H+ + D-Mannose  (cytosol)
   Genes: UM146_06535

133. GDP-mannose phyrophosphatase, EC 3.6.1.-, 3.6.1.21
   GDP-D-mannose + H2O => GMP + 2 H+ + D-Mannose 1-phosphate  (cytosol)
   Genes: UM146_04340

134. Mannose-1-phosphate guanylyltransferase (GDP), EC 2.7.7.22
   GDP + H+ + D-Mannose 1-phosphate => GDP-D-mannose + Phosphate  (cytosol)
   Genes: UM146_06550